SRSF9 (Homo sapiens): relations recorded in Comparative Toxicogenomics Database
This database curates links between chemicals and genes. Its gene-to-gene pairs are inferred by rule, often only because both genes are linked to the same chemical, so the cited papers may not show a direct effect.

SRSF9 has its expression controlled by FGF2 [PMID 37664457].
SRSF9 has its state changed by AQP7 [PMID 11972053, 32406909]; AQP9 [PMID 11972053, 19341753, 32406909]; AS3MT [PMID 28537708, 32406909]; CTSL [PMID 23968587, 32406909]; GSTO1 [PMID 16930657, 32406909]; OGA; PNP [PMID 12928150, 19248796, 32406909]; SLCO1B1 [PMID 16479312, 32406909].
SRSF9 is affected by 1-chloro-2,4-dinitrobenzene; 3',5'-cyclic UMP; Arsenic Trioxide [PMID 25419056]; CGP 52608 [PMID 28238834]; FR900359 [PMID 37730182]; Selenium [PMID 19244175]; Vitamin E [PMID 19244175]; Zinc deficiency [PMID 15984569]; arsenite(3-) [PMID 32406909]; benzene-1,2,4-triol [PMID 17572062]; benzo[a]pyrene [PMID 33278487]; bis(2-chloroethyl) sulfide [PMID 19845377]; bisphenol A [PMID 33376534, 37567409]; chloropicrin [PMID 26352163, 28476498]; copper(II) sulfate [PMID 19549813]; coumarin [PMID 35688186]; cyclosporin A [PMID 25562108]; enzyme inhibitor [PMID 23301498]; ivermectin [PMID 32959892]; lead(0) [PMID 28903495]; perfluorooctane-1-sulfonic acid [PMID 24301089]; perfluorooctanoic acid [PMID 26879310]; ribonucleotide; rotenone [PMID 33512557]; valproic acid [PMID 29154799].
SRSF9 is in a complex with G3BP1; RORA.